MNXR203264: reaction in the MetaNetX namespace

Reaction: reduced [NADPH--hemoprotein reductase] + N-acetyltyramine + O2 = oxidized [NADPH--hemoprotein reductase] + N-acetyldopamine + H2O
Not balanced or not checked.

The same reaction in each source database:
- Rhea 80971: N-acetyltyramine + reduced [NADPH--hemoprotein reductase] + O2 = N-acetyldopamine + oxidized [NADPH--hemoprotein reductase] + H2O + H(+)
